isosafrole
Phalacrocorax auritus, Comparative Toxicogenomics Database, MeSH C015959

Isosafrole results in increased expression of protein:
- CYP1A (PMID 11544144)
